Pathway figure: Antioxidant and antiproliferative activity of Basella alba against colorectal cancer
Paper: Antioxidant and antiproliferative activity of Basella alba against colorectal cancer. Aliya Sheik, et al. Saudi J Biol Sci. 2023 Apr;30(4):103609. PMC10036729, F6

Caption: Schematic representation of molecular action of BaME on cell cycle checkpoints and EGFR signaling pathway molecules.
